Equation: 2 iodide + L-tyrosine + 2 NADP(+) = 3,5-diiodo-L-tyrosine + 2 NADPH + H(+)
Left side:
- 2 x iodide: CHEBI:16382; formula I, charge -1; SMILES [I-]
- 2 x NADP(+) [NADP(3−)]: CHEBI:58349; formula C21H25N7O17P3, charge -3; SMILES NC(=O)c1ccc[n+]([C@@H]2O[C@H](COP(=O)([O-])OP(=O)([O-])OC[C@H]3O[C@@H](n4cnc5c(N)ncnc54)[C@H](OP(=O)([O-])[O-])[C@@H]3O)[C@@H](O)[C@H]2O)c1
- L-tyrosine [L-tyrosine zwitterion]: CHEBI:58315; formula C9H11NO3, charge 0; SMILES [NH3+][C@@H](Cc1ccc(O)cc1)C(=O)[O-]
Right side:
- 3,5-diiodo-L-tyrosine [3,5-diiodo-L-tyrosinate(1−)]: CHEBI:57506; formula C9H8I2NO3, charge -1; SMILES [NH3+][C@@H](Cc1cc(I)c([O-])c(I)c1)C(=O)[O-]
- H(+) [hydron]: CHEBI:15378; formula H, charge 1; SMILES [H+]
- 2 x NADPH [NADPH(4−)]: CHEBI:57783; formula C21H26N7O17P3, charge -4; SMILES NC(=O)C1=CN([C@@H]2O[C@H](COP(=O)([O-])OP(=O)([O-])OC[C@H]3O[C@@H](n4cnc5c(N)ncnc54)[C@H](OP(=O)([O-])[O-])[C@@H]3O)[C@@H](O)[C@H]2O)C=CC1
Reaction SMILES (left to right): [I-].[I-].[NH3+][C@@H](CC1=CC=C(O)C=C1)C(=O)[O-].NC(=O)C1=CC=C[N+]([C@@H]2O[C@H](COP(=O)([O-])OP(=O)([O-])OC[C@H]3O[C@@H](N4C=NC5=C4N=CN=C5N)[C@H](OP(=O)([O-])[O-])[C@@H]3O)[C@@H](O)[C@H]2O)=C1.NC(=O)C1=CC=C[N+]([C@@H]2O[C@H](COP(=O)([O-])OP(=O)([O-])OC[C@H]3O[C@@H](N4C=NC5=C4N=CN=C5N)[C@H](OP(=O)([O-])[O-])[C@@H]3O)[C@@H](O)[C@H]2O)=C1>>[NH3+][C@@H](CC1=CC(I)=C([O-])C(I)=C1)C(=O)[O-].NC(=O)C1=CN([C@@H]2O[C@H](COP(=O)([O-])OP(=O)([O-])OC[C@H]3O[C@@H](N4C=NC5=C4N=CN=C5N)[C@H](OP(=O)([O-])[O-])[C@@H]3O)[C@@H](O)[C@H]2O)C=CC1.NC(=O)C1=CN([C@@H]2O[C@H](COP(=O)([O-])OP(=O)([O-])OC[C@H]3O[C@@H](N4C=NC5=C4N=CN=C5N)[C@H](OP(=O)([O-])[O-])[C@@H]3O)[C@@H](O)[C@H]2O)C=CC1.[H+]
Status: approved, chemically balanced.

Enzymes curated in Swiss-Prot (12 proteins, 12 organisms):
- Danio rerio (Zebrafish) (Brachydanio rerio): iyd (E7FDV5; physiological direction right-to-left; experimental; PMID:24153409)
- Daphnia pulex (Water flea): DAPPUDRAFT_205384 (E9FR69; physiological direction right-to-left; experimental; PMID:24153409)
- Drosophila melanogaster (Fruit fly): Iyd (E1JIB2; physiological direction right-to-left; experimental; PMID:27643701)
- Haliscomenobacter hydrossis (strain ATCC 27775 / DSM 1100 / LMG 10767 / O): IYD (F4KU78; physiological direction right-to-left; experimental; PMID:24153409, PMID:28157283)
- Homo sapiens (Human): IYD (Q6PHW0; physiological direction right-to-left; experimental; PMID:15289438, PMID:18434651, PMID:25395621, PMID:28157283)
- Hydra vulgaris (Hydra) (Hydra attenuata): IYD (T2MBC4; physiological direction right-to-left; experimental; PMID:24153409)
- Mus musculus (Mouse): Iyd (Q9DCX8; physiological direction right-to-left; experimental; PMID:22238141)
- Nematostella vectensis (Starlet sea anemone): v1g105379 (A7S5D9; physiological direction right-to-left; experimental; PMID:24153409)
- Sus scrofa (Pig): IYD (Q6TA49; experimental; PMID:15289438)
- Thermotoga neapolitana (strain ATCC 49049 / DSM 4359 / NBRC 107923 / NS-E): IYD (B9K712; physiological direction right-to-left; experimental; PMID:34748729)
- Pongo abelii (Sumatran orangutan) (Pongo pygmaeus abelii): IYD (Q5REW1; by similarity)
- Rattus norvegicus (Rat): Iyd (Q5BK17; by similarity)

Literature: PMID:25395621, PMID:22238141, PMID:16316988, PMID:19436071, PMID:15289438, PMID:4394169, PMID:18434651

Enzyme classification: EC 1.21.1.1, iodotyrosine deiodinase
Gene Ontology function: GO:0140616 iodotyrosine deiodinase activity
Cross-references: MetaCyc RXN-13402; KEGG R10059
Comment: Multi-step reaction: RHEA:27453 and RHEA:27457.
Rhea entry RHEA:32479.
